Organism: Salmonella enterica subsp. enterica serovar Paratyphi A str. ATCC 9150
EC: 2.2.1.2
Specific function: Transaldolase is important for the balance of metabolites in the pentose-phosphate pathway.
Domains: Transaldolase (PF00923)

## Associated metabolites
D-Erythrose

## Pathways
Biosynthesis of amino acids (map01230); Biosynthesis of secondary metabolites (map01110); Carbon metabolism (map01200); Microbial metabolism in diverse environments (map01120); Pentose phosphate pathway (map00030)

## Gene Ontology
Biological process: pentose-phosphate shunt; carbohydrate metabolic process
Cellular component: cytoplasm
Molecular function: sedoheptulose-7-phosphate:D-glyceraldehyde-3-phosphate glyceronetransferase activity

## References
PMID 15531882

Protein: Transaldolase 2 (gene TAL2, UniProt Q5PCU4, HMDBP12996)